Pathway figure: Mapped metabolic networks combining a variety of edge combinations available in MetaMapR
Paper: MetaMapR: pathway independent metabolomic network analysis incorporating unknowns. Dmitry Grapov, et al. Bioinformatics. 2015 Aug 15;31(16):2757-2760. PMC4528626, F1

Caption: Mapped metabolic networks combining a variety of edge combinations available in MetaMapR. Metabolomic networks can be generated based on (A) biochemical substrate-product and structural similarity relationships (), which can also display (B) mass spectral similarity information or combined with C) empirical correlations. BinBase identifiers () are reported for unknowns. Node size represents the fold change in metabolite levels relative controls
